preQ1 riboswitch regulon
Bacillus subtilis 168, SubtiWiki

Activated targets (4):
- queC (BSU_13720), unknown: antitermination
- queF (BSU_13750), nitrile reductase: antitermination
- queD (BSU_13730), 6-pyruvoyltetrahydropterin synthase: antitermination
- queE (BSU_13740), 7-carboxy-7-deazaguanine (CDG) synthase: antitermination
